# ModE2 regulon

Organism: Desulfomicrobium baculatum DSM 4028
Source: RegPrecise 3
Regulator type: Transcription factor
Regulation mode: repressor
Size: 12 genes in 6 operons
Method: comparative genomics reconstruction; positions are relative to the first gene's start codon

Regulated operons:
- wtpA. Site: TTTCTGTCTTTGTTGACTTAAA at -76 (score 4.4). Genes: wtpA (Dbac_2354): ABC-type tungstate/molybdate transport system, periplasmic component.
- Dbac_1566-Dbac_1565. Site: ATGATGCCAAACAAGGCATAAT at -227 (score 5). Genes: Dbac_1566: Formylmethanofuran dehydrogenase subunit E; Dbac_1565: Transcriptional regulator, ModE family.
- Dbac_2970. Site: GTTATGTCACCCATGACATATG at -120 (score 4.9). Genes: Dbac_2970: Tungsten-containing aldehyde ferredoxin oxidoreductase (EC 1.2.7.-).
- Dbac_1570-Dbac_1569-Dbac_1568. Site: TATGTATTATTTATAACATATT at -125 (score 4.8). Genes: Dbac_1570: formate dehydrogenase, alpha subunit; Dbac_1569: Formate dehydrogenase O beta subunit (EC 1.2.1.2); Dbac_1568: formate dehydrogenase formation protein FdhE, putative.
- Dbac_1563-Dbac_1562. Sites: GTTATGCCTTTCCGGGCATATT at -192 (score 5); GATATGTCAATATTGACATGTT at -63 (score 5.4). Genes: Dbac_1563: molybdopterin binding domain protein; Dbac_1562: aldehyde oxidase and xanthine dehydrogenase molybdopterin binding.
- Dbac_3402-Dbac_3403-Dbac_3404. Sites: CTTGTGTCTGATTTGGCATATG at -62 (score 5); CGTATGTCATTTTTCACTTAAC at -32 (score 4.4). Genes: Dbac_3402: ABC-type tungstate transport system, periplasmic binding protein; Dbac_3403: ABC-type tungstate transport system, permease protein; Dbac_3404: ABC-type tungstate transport system, ATP-binding protein.

Biological process: Molybdopterin biosynthesis; Molybdenum homeostasis
Effector: Molybdenum
Regulator family: ModE
Regulator locus tag: Dbac_1565, Dbac_0983
Regulog: ModE2 - Desulfovibrionales
